Relations of Homo sapiens TMEM229A in Comparative Toxicogenomics Database, through Pathway Commons

TMEM229A is affected by 17beta-estradiol [PMID 31614463]; 2,2',4,4',5,5'-hexachlorobiphenyl [PMID 23146750]; aflatoxin B1 [PMID 27153756]; all-trans-retinoic acid [PMID 23724009]; benzo[a]pyrene [PMID 27901495]; cadmium atom [PMID 35301059]; iron dichloride [PMID 35984750]; triclosan [PMID 30510588].